GNAI3 (Homo sapiens): relations recorded in Comparative Toxicogenomics Database
Gene-to-gene relations here were derived automatically, often by joining two papers through a shared chemical. They need not mean that one gene acts on the other.

GNAI3 has its expression controlled by CAV3 [PMID 19221014].
GNAI3 has its state changed by AQP7 [PMID 11972053, 32406909]; AQP9 [PMID 11972053, 19341753, 32406909]; AS3MT [PMID 28537708, 32406909]; CTSL [PMID 23968587, 32406909]; GSTO1 [PMID 16930657, 32406909]; PNP [PMID 12928150, 19248796, 32406909]; SLCO1B1 [PMID 16479312, 32406909].
GNAI3 is affected by 17beta-hydroxy-17-methylestra-4,9,11-trien-3-one [PMID 16751804]; 4,4'-sulfonyldiphenol [PMID 34186270]; Arsenic Trioxide [PMID 25419056]; Delta(9)-tetrahydrocannabinol [PMID 30733293]; Lactic Acid [PMID 30851411]; Resveratrol [PMID 23557933]; arsenite(3-) [PMID 32406909]; beauvericin [PMID 32407736]; benzo[a]pyrene [PMID 30157460]; biochanin A [PMID 12111696]; bisphenol A [PMID 34186270]; bortezomib [PMID 20977926]; cholesterol [PMID 19221014]; cobalt dichloride [PMID 19376846]; colforsin daropate hydrochloride [PMID 16751804]; copper(II) sulfate [PMID 19549813]; cyclosporin A [PMID 20106945, 25562108]; dicrotophos [PMID 28302478]; doxorubicin [PMID 29803840]; enniatin [PMID 32407736]; ivermectin [PMID 32959892]; pesticide [PMID 28396702]; potassium dichromate [PMID 23718831]; progesterone [PMID 19221014]; temozolomide [PMID 31758290].
GNAI3 is affected by trichostatin A [PMID 28542535]; valproic acid [PMID 23179753, 25979313].
GNAI3 is in a complex with G3BP1.